Pathway figure: From word models to executable models of signaling networks using automated assembly
Paper: From word models to executable models of signaling networks using automated assembly. Benjamin M Gyori, et al. Mol Syst Biol. 2017 Nov;13(11):954. PMC5731347, Figure 1
Possible Homo sapiens genes, matched automatically to the figure's text: MAP2K1, MAPK1

Caption: The architecture of INDRA consists of three layers of modules (1–3). In layer (1), interfaces collect mechanisms from natural language processing systems (e.g., TRIPS Interface) and pathway databases (e.g., Pathway Commons Interface) and Processors (e.g., TRIPS Processor, BioPAX Processor) extract INDRA Statements from their outputs. Statements, the internal representation in INDRA, constitute layer (2). In layer (3), INDRA Statements are assembled into various model formats by Assembler modules (e.g., PySB Assembler, Graph Assembler).A Python script is used to assemble and simulate a model from the text “MEK1 phosphorylates ERK2 at threonine 185 and tyrosine 187”. The process_text method of INDRA's TRIPS Processor is called to send the text to the TRIPS NLP system (1) and then process the output of TRIPS to construct INDRA Statements (2). Then, a PySB Assembler is constructed, the Statements are added to it, and an executable model is assembled using the PySB Assembler's make_model method with a “two‐step” policy (3). Finally, the model is simulated for 300 s using PySB's odesolve function.User input, INDRA modules, and external tools form a sequence of events to turn a natural language sentence into a model and simulation. The natural language description from the user is passed to INDRA's TRIPS Interface, which sends the text to TRIPS (1). The TRIPS system processes the text and creates an Extraction Knowledge Base graph (Results column; yellow box). INDRA receives the results from TRIPS and constructs two INDRA Statements from it, one for each phosphorylation event (Results column), which are returned to the user (2). The user then instantiates a PySB Assembler and instructs it to assemble an executable model (3) from the given INDRA Statements (a schematic biochemical reaction network shown in Results column). Finally, the user calls an ODE solver via PySB's odesolve function to simulate the model for 300 s (simulation output shown in Results column).
